6A. Germ cell nuclear factor receptors
Class: nuclear hormone receptor

Members:
Germ cell nuclear factor: NR6A1 (nuclear receptor subfamily 6 group A member 1)